Regulog: BltR - Bacillales
Species: Bacillales
Database: RegPrecise 3
Biological process: Multidrug resistance
Regulator family: MerR
Regulator type: Transcription factor
Regulation mode: activator
Genomes: Bacillus subtilis subsp. subtilis str. 168 (2 genes); Bacillus halodurans C-125 (1 genes); Bacillus pumilus SAFR-032 (1 genes); Bacillus amyloliquefaciens FZB42 (2 genes)
Most common sites: GACTATACGGTAACCATATACCT, GACTATCGTGTTACACCACACCT, GACTATGGAGTTACTCCACCCTT, GACTATACGGTAACCATATCCTT

Regulated gene orthologs, most conserved first:
- bltD (Spermine/spermidine acetyltransferase): 2 of 4 genomes (BSU26600, RBAM_006040)
- blt (Multidrug resistance protein, major facilitator (MFS) superfamily): 1 of 4 genomes (BSU26590)
- BH4045 (MATE family multidrug export protein): 1 of 4 genomes (BH4045)
- yrkN (Possible acetyltransferase): 1 of 4 genomes (BPUM_1819)
- ydhB (Hypothetical secreted protein): 1 of 4 genomes (RBAM_006030)
